Type: protein
Organism: Homo sapiens

Curated causal relations that act on it:
1. CMA1 (Chymase) up-regulates the activity of [this protein] by cleavage at Tyr127 (TPEQTVPyGLSNYRG).
  Evidence (PMID 9257865; Homo sapiens, mast cell): Chymase from human mast cells selectively cleaved big endothelins (ETs) at the Tyr31-Gly32 bond and produced novel trachea-constricting 31-amino acid-length endothelins, ETs(1-31), without any further degradation products.
2. KEL (Kell blood group glycoprotein) up-regulates the activity of [this protein] by cleavage at Trp117 (YCHLDIIwINTPEQT).
  Evidence (PMID 10438732; in vitro): These data demonstrate that the Kell blood group protein is a proteolytic enzyme that processes big ET-3, generating ET-3, a potent bioactive peptide with multiple biological roles.

Regulated entity: EDN3
Identifier: P14138
Protein name: Endothelin-3